Olfr767 (MGI:MGI:3030601)
Organism: Mus musculus
Type: Gene Ontology causal activity model

Annotated activities:
- Or6c8 acts causally upstream of or within G protein-coupled receptor signaling pathway [PMID 14611657]
- Or6c8 acts causally upstream of or within sensory perception of smell [PMID 14611657]
- Or6c8 has olfactory receptor activity [PMID 14611657]
Other statements:
- Or6c8 (located in membrane) [PMID 14611657]